L-histidine degradation into L-glutamate in Psychromonas ingrahamii (strain DSM 17664 / CCUG 51855 / 37)

Class: Amino-acid degradation

Sub-pathway: N-formimidoyl-L-glutamate from L-histidine
Step 1 of 3: Histidine ammonia-lyase, gene hutH (Ping_1029), UniProt A1STQ3, EC 4.3.1.3
  L-histidine = trans-urocanate + NH4(+) [RHEA:21232]
  Location: Cytoplasm
  Evidence for the pathway: by sequence model
Step 3 of 3: Imidazolonepropionase, gene hutI (Ping_1032), UniProt A1STQ6, EC 3.5.2.7
  4-imidazolone-5-propanoate + H2O = N-formimidoyl-L-glutamate [RHEA:23660]
  Cofactors: Zn(2+), Fe(3+)
  Location: Cytoplasm
  Function: Catalyzes the hydrolytic cleavage of the carbon-nitrogen bond in imidazolone-5-propanoate to yield N-formimidoyl-L-glutamate. It is the third step in the universal histidine degradation pathway.
  Evidence for the pathway: by sequence model
